Caption: Activation of the E-cadherin/β-catenin signaling pathway by Helicobacter pylori CagA
Paper: Comparative insights into Fusobacterium nucleatum and Helicobacter pylori in human cancers. Alua Gusmaulemova, et al. Front Microbiol. 2025;16(NA). PMC12583222, F5
Pathway figure: Comparative insights into Fusobacterium nucleatum and Helicobacter pylori in human cancers
